ATP:L-xylulose 1-phosphotransferase
KEGG reaction R01902

Equation:
ATP + L-Xylulose <=> ADP + L-Xylulose 1-phosphate

Compounds:
ATP (C00002, C10H16N5O13P3)
ADP (C00008, C10H15N5O10P2)
L-Xylulose (C00312, C5H10O5)
L-Xylulose 1-phosphate (C06441, C5H11O8P)

Substrate-product pairs:
ATP / ADP (RC00002)
L-Xylulose / L-Xylulose 1-phosphate (RC00017)

Pathways:
Pentose and glucuronate interconversions (map00040)
Metabolic pathways (map01100)

Enzymes:
rhamnulokinase (EC 2.7.1.5)

Orthologs:
rhamnulokinase (rhaB, K00848): E. coli rhaB
